# IkappaB kinase complex (IKBKB, CHUK, IKBKAP, NFKBIA, RELA, MAP3K14)

Organism: Homo sapiens

## Reactions catalysed
Protein + Adenosine triphosphate <= Phosphoprotein + Adenosine diphosphate

## Subunits
Inhibitor of nuclear factor kappa-B kinase subunit alpha (CHUK, UniProt O15111), EC 2.7.11.10. Acts as part of the IKK complex in the conventional pathway of NF-kappa-B activation and phosphorylates inhibitors of NF-kappa-B thus leading to the dissociation of the inhibitor/NF- kappa-B complex and ultimately the degradation of the inhibitor. As part of the non-canonical pathway of NF-kappa-B activation, the MAP3K14-activated CHUK/IKKA homodimer phosphorylates NFKB2/p100 associated with RelB, inducing its proteolytic processing to NFKB2/p52 and the formation of NF-kappa-B RelB-p52 complexes. Also phosphorylates NCOA3. Phosphorylates 'Ser-10' of histone H3 at NF- kappa-B-regulated promoters during inflammatory responses triggered by cytokines
Elongator complex protein 1 (IKBKAP, UniProt O95163). May act as a scaffold protein that may assemble active IKK-MAP3K14 complexes (IKKA, IKKB and MAP3K14/NIK).
Inhibitor of nuclear factor kappa-B kinase subunit beta (IKBKB, UniProt O14920), EC 2.7.11.10. Acts as part of the IKK complex in the conventional pathway of NF-kappa-B activation and phosphorylates inhibitors of NF-kappa-B thus leading to the dissociation of the inhibitor/NF- kappa-B complex and ultimately the degradation of the inhibitor. Also phosphorylates NCOA3
Mitogen-activated protein kinase kinase kinase 14 (MAP3K14, UniProt Q99558), EC 2.7.11.25. Lymphotoxin beta-activated kinase which seems to be exclusively involved in the activation of NF-kappa-B and its transcriptional activity. Induces the processing of NF-kappa- B2/P100. Could act in a receptor-selective manner
NF-kappa-B inhibitor alpha (NFKBIA, UniProt P25963)
Transcription factor p65 (RELA, UniProt Q04206). NF-kappa-B is a pleiotropic transcription factor present in almost all cell types and is the endpoint of a series of signal transduction events that are initiated by a vast array of stimuli related to many biological processes such as inflammation, immunity, differentiation, cell growth, tumorigenesis and apoptosis. NF-kappa-B is a homo- or heterodimeric complex formed by the Rel-like domain-containing proteins RELA/p65, RELB, NFKB1/p105, NFKB1/p50, REL and NFKB2/p52 and the heterodimeric p65-p50 complex appears to be most abundant one. The dimers bind at kappa-B sites in the DNA of their target genes and the individual dimers have distinct preferences for different kappa-B sites that they can bind with distinguishable affinity and specificity. Different dimer combinations act as transcriptional activators or repressors, respectively. NF-kappa-B is controlled by various mechanisms of post-translational modification and subcellular compartmentalization as well as by interactions with other cofactors or corepressors. NF-kappa-B complexes are held in the cytoplasm in an inactive state complexed with members of the NF-kappa-B inhibitor (I-kappa-B) family. In a conventional activation pathway, I-kappa-B is phosphorylated by I-kappa-B kinases (IKKs) in response to different activators, subsequently degraded thus liberating the active NF-kappa-B complex which translocates to the nucleus. NF-kappa-B heterodimeric p65-p50 and p65-c-Rel complexes are transcriptional activators. The NF-kappa-B p65-p65 complex appears to be involved in invasin-mediated activation of IL-8 expression. The inhibitory effect of I-kappa-B upon NF-kappa-B the cytoplasm is exerted primarily through the interaction with p65. p65 shows a weak DNA-binding site which could contribute directly to DNA binding in the NF-kappa-B complex. Associates with chromatin at the NF-kappa-B promoter region via association with DDX1. Essential for cytokine gene expression in T-cells (PubMed:15790681).